EC 3.2.1.B23: ginsenosidase type II (BRENDA) (part 2 of 2)
Reaction: Sequential hydrolysis of the 20-O-beta-D-(1->6)-glucopyranosyl bond (leaving a single glucosyl residue at that position) followed by hydrolysis of the 3-O-beta-D-(1->2)-glucopyranosyl bond and the 3-O-beta-D-glucopyranosyl bond in protopanaxadiol-type ginsenosides

Protein in Bifidobacterium breve: studied in [Shin 2016]
Natural substrates and products in Bifidobacterium breve: ginsenoside Rc + H2O -> ginsenoside Rd + L-arabinofuranose [Shin 2016]; ginsenosidase type II enzymes hydrolyze the sugars linked to C-20 in the PPD- and PPT-type ginsenosides, respectively. Type II enzymes are divided into types II-i-1, II-i-2, II-i-3, II-i-4 and II-2. Ginsenosidase type II-i-2 enzymes convert ginsenosides Rb2, C-O and C-Y to ginsenosides Rd, F2 and C-K as final products without further hydrolysis, respectively, through the hydrolysis of the outer arabinopyranose linked to C-20 with the hydrolysis pattern of A-2 (Rb2->C-O->C-Y) [Shin 2016]
Specific activity in Bifidobacterium breve: 9 µmol/min/mg (pH 5.5, 37°C) [Shin 2016]
Function in Bifidobacterium breve: physiological function (ginsenosidase type II enzymes hydrolyze the sugars linked to C-20 in the PPD- and PPT-type ginsenosides, respectively. Type II enzymes are divided into types II-i-1, II-i-2, II-i-3, II-i-4 and II-2. Ginsenosidase type II-i-1 enzymes convert ginsenosides Rb1, G17 and G75 to ginsenosides Rd, F2 and CK as final products, respectively, by hydrolyzing only the outer glucose linked to C-20 but not the inner glucose linked to C-20 with the hydrolysis pattern of A-1 (Rb1->G17->G75). Ginsenosides Rd, F2, C-K, Re, Rg1, F1 and notoginsenoside R1 are converted to Rg3, Rh2, APPD, Rg2, Rh1, APPT and notoginsenoside R2 without further hydrolysis, respectively, by ginsenosidase type II-ii enzymes through the hydrolysis of the inner glucose at C-20 but not the sugar residues linked to C-3 and C-6 in the PPD- and PPT-type ginsenosides, respectively, with the hydrolysis pattern of B (Rd->F2->C-K or Rg3->Rh2->APPD). Ginsenosidase type II-i-2 enzymes convert ginsenosides Rb2, C-O and C-Y to ginsenosides Rd, F2 and C-K as final products without further hydrolysis, respectively, through the hydrolysis of the outer arabinopyranose linked to C-20 with the hydrolysis pattern of A-2 (Rb2->C-O->C-Y)) [Shin 2016]
Subunits in Bifidobacterium breve: x * 77000 [Shin 2016]
pH optimum in Bifidobacterium breve: 5.5 [Shin 2016]
Temperature optimum in Bifidobacterium breve: 37 °C [Shin 2016]
Names used in Bifidobacterium breve: alpha-L-arabinopyranosidase [Shin 2016]; ginsenosidase type II [Shin 2016]; ginsenosidase type II-i-2 [Shin 2016]

Protein in Leuconostoc sp.: studied in [Shin 2016]
Natural substrates and products in Leuconostoc sp.: ginsenoside Rc + H2O -> ginsenoside Rd + L-arabinofuranose [Shin 2016]
Specific activity in Leuconostoc sp.: 26 µmol/min/mg (pH 6.0, 37°C) [Shin 2016]
Function in Leuconostoc sp.: evolution (the enzyme belongs to the glycosyl hydrolase family 51, GH51) [Shin 2016]; physiological function (ginsenosidase type II enzymes hydrolyze the sugars linked to C-20 in the PPD- and PPT-type ginsenosides, respectively. Type II enzymes are divided into types II-i-1, II-i-2, II-i-3, II-i-4 and II-2) [Shin 2016]
Subunits in Leuconostoc sp.: x * 58000 [Shin 2016]
pH optimum in Leuconostoc sp.: 6 [Shin 2016]
Temperature optimum in Leuconostoc sp.: 37 °C [Shin 2016]
Names used in Leuconostoc sp.: alpha-L-arabinofuranosidase [Shin 2016]; ginsenosidase type II [Shin 2016]; ginsenosidase type II-i-4 [Shin 2016]

Protein in Aspergillus sp.: studied in [Shin 2016]
Natural substrates and products in Aspergillus sp.: ginsenoside Rb1 + H2O -> ginsenoside Rd + D-glucose [Shin 2016]; ginsenosidase type II enzymes hydrolyze the sugars linked to C-20 in the PPD- and PPT-type ginsenosides, respectively. Type II enzymes are divided into types II-i-1, II-i-2, II-i-3, II-i-4 and II-2. Ginsenosidase type II-i-1 enzymes convert ginsenosides Rb1, G17 and G75 to ginsenosides Rd, F2 and CK as final products, respectively, by hydrolyzing only the outer glucose linked to C-20 but not the inner glucose linked to C-20 with the hydrolysis pattern of A-1. Ginsenosidase type II-i-1 catalyze hydrolysis of C-20 outer Glc (hydrolysis pattern A-1) [Shin 2016]
Function in Aspergillus sp.: physiological function (ginsenosidase type II enzymes hydrolyze the sugars linked to C-20 in the PPD- and PPT-type ginsenosides, respectively. Type II enzymes are divided into types II-i-1, II-i-2, II-i-3, II-i-4 and II-2. Ginsenosidase type II-i-1 enzymes convert ginsenosides Rb1, G17 and G75 to ginsenosides Rd, F2 and CK as final products, respectively, by hydrolyzing only the outer glucose linked to C-20 but not the inner glucose linked to C-20 with the hydrolysis pattern of A-1 (Rb1->G17->G75). Ginsenosides Rd, F2, C-K, Re, Rg1, F1 and notoginsenoside R1 are converted to Rg3, Rh2, APPD, Rg2, Rh1, APPT and notoginsenoside R2 without further hydrolysis, respectively, by ginsenosidase type II-ii enzymes through the hydrolysis of the inner glucose at C-20 but not the sugar residues linked to C-3 and C-6 in the PPD- and PPT-type ginsenosides, respectively, with the hydrolysis pattern of B (Rd->F2->C-K or Rg3->Rh2->APPD). Ginsenosidase type II-ii enzymes also hydrolyze the outer sugar, including glucose, arabinopyranose or arabinofuranose linked to C-20 in the PPD-type ginsenosides with 4 different hydrolysis patterns) [Shin 2016]
Subunits in Aspergillus sp.: x * 60000 [Shin 2016]
pH optimum in Aspergillus sp.: 5 [Shin 2016]
Temperature optimum in Aspergillus sp.: 50 °C [Shin 2016]
Names used in Aspergillus sp.: beta-glucosidase [Shin 2016]; ginsenosidase type II [Shin 2016]; ginsenosidase type II-i-1 [Shin 2016]

Protein in Panax ginseng: studied in [Shin 2016]
Natural substrates and products in Panax ginseng: ginsenoside Rc + H2O -> ginsenoside Rd + L-arabinofuranose [Shin 2016]
Specific activity in Panax ginseng: 3 µmol/min/mg (pH 5.0, 50°C) [Shin 2016]
Function in Panax ginseng: physiological function (ginsenosidase type II enzymes hydrolyze the sugars linked to C-20 in the PPD- and PPT-type ginsenosides, respectively. Type II enzymes are divided into types II-i-1, II-i-2, II-i-3, II-i-4 and II-2) [Shin 2016]
Subunits in Panax ginseng: x * 86000 [Shin 2016]
pH optimum in Panax ginseng: 5 [Shin 2016]
Temperature optimum in Panax ginseng: 50 °C [Shin 2016]
Names used in Panax ginseng: alpha-L-arabinofuranosidase [Shin 2016]; ginsenosidase type II [Shin 2016]; ginsenosidase type II-i-4 [Shin 2016]

Protein in Bifidobacterium choerinum: studied in [Shin 2016]
Natural substrates and products in Bifidobacterium choerinum: ginsenoside C-O + H2O -> ginsenoside F2 + L-arabinopyranose [Shin 2016]; ginsenoside Rb2 + H2O -> ginsenoside Rd + L-arabinofuranose [Shin 2016]; ginsenosidase type II enzymes hydrolyze the sugars linked to C-20 in the PPD- and PPT-type ginsenosides, respectively. Type II enzymes are divided into types II-i-1, II-i-2, II-i-3, II-i-4 and II-2. Ginsenosidase type II-i-2 enzymes convert ginsenosides Rb2, C-O and C-Y to ginsenosides Rd, F2 and C-K as final products without further hydrolysis, respectively, through the hydrolysis of the outer arabinopyranose linked to C-20 with the hydrolysis pattern of A-2 (Rb2->C-O->C-Y) [Shin 2016]
Function in Bifidobacterium choerinum: physiological function (ginsenosidase type II enzymes hydrolyze the sugars linked to C-20 in the PPD- and PPT-type ginsenosides, respectively. Type II enzymes are divided into types II-i-1, II-i-2, II-i-3, II-i-4 and II-2. Ginsenosidase type II-i-1 enzymes convert ginsenosides Rb1, G17 and G75 to ginsenosides Rd, F2 and CK as final products, respectively, by hydrolyzing only the outer glucose linked to C-20 but not the inner glucose linked to C-20 with the hydrolysis pattern of A-1 (Rb1->G17->G75). Ginsenosides Rd, F2, C-K, Re, Rg1, F1 and notoginsenoside R1 are converted to Rg3, Rh2, APPD, Rg2, Rh1, APPT and notoginsenoside R2 without further hydrolysis, respectively, by ginsenosidase type II-ii enzymes through the hydrolysis of the inner glucose at C-20 but not the sugar residues linked to C-3 and C-6 in the PPD- and PPT-type ginsenosides, respectively, with the hydrolysis pattern of B (Rd->F2->C-K or Rg3->Rh2->APPD). Ginsenosidase type II-i-2 enzymes convert ginsenosides Rb2, C-O and C-Y to ginsenosides Rd, F2 and C-K as final products without further hydrolysis, respectively, through the hydrolysis of the outer arabinopyranose linked to C-20 with the hydrolysis pattern of A-2 (Rb2->C-O->C-Y)) [Shin 2016]
Names used in Bifidobacterium choerinum: ginsenosidase type II [Shin 2016]; ginsenosidase type II-i-2 [Shin 2016]

Protein in Aspergillus niger: studied in [Shin 2016]
Natural substrates and products in Aspergillus niger: ginsenoside Rb1 + H2O -> ginsenoside Rg3 + 2 D-glucose [Shin 2016]
Substrates and products in Aspergillus niger: hydrolysis of the C-20 inner Glc [Shin 2016]
Function in Aspergillus niger: physiological function (ginsenosidase type II enzymes hydrolyze the sugars linked to C-20 in the PPD- and PPT-type ginsenosides, respectively. Type II enzymes are divided into types II-i-1, II-i-2, II-i-3, II-i-4 and II-ii. Ginsenosides Rd, F2, C-K, Re, Rg1, F1 and notoginsenoside R1 are converted to Rg3, Rh2, APPD, Rg2, Rh1, APPT and notoginsenoside R2 without further hydrolysis, respectively, by ginsenosidase type II-ii enzymes through the hydrolysis of the inner glucose at C-20 but not the sugar residues linked to C-3 and C-6 in the PPD- and PPT-type ginsenosides, respectively. Ginsenosidase type II-ii enzymes also hydrolyze the outer sugar, including glucose, arabinopyranose or arabinofuranose linked to C-20 in the PPD-type ginsenosides) [Shin 2016]
Names used in Aspergillus niger: ginsenosidase type II [Shin 2016]; ginsenosidase type II-ii [Shin 2016]

Protein in Bifidobacterium longum H-1: studied in [Shin 2016]
Natural substrates and products in Bifidobacterium longum H-1: ginsenoside G17 + H2O -> ginsenoside F2 + D-glucose [Shin 2016]; ginsenoside Rb1 + H2O -> ginsenoside Rd + D-glucose [Shin 2016]; ginsenoside Rc + H2O -> ginsenoside Rd + L-arabinofuranose [Shin 2016]; ginsenosidase type II enzymes hydrolyze the sugars linked to C-20 in the PPD- and PPT-type ginsenosides, respectively. Type II enzymes are divided into types II-i-1, II-i-2, II-i-3, II-i-4 and II-2. Ginsenosidase type II-i-1 enzymes convert ginsenosides Rb1, G17 and G75 to ginsenosides Rd, F2 and CK as final products, respectively, by hydrolyzing only the outer glucose linked to C-20 but not the inner glucose linked to C-20 with the hydrolysis pattern of A-1. Ginsenosidase type II-i-1 catalyze hydrolysis of C-20 outer Glc (hydrolysis pattern A-1) [Shin 2016]; ginsenosidase type II enzymes hydrolyze the sugars linked to C-20 in the PPD- and PPT-type ginsenosides, respectively. Type II enzymes are divided into types II-i-1, II-i-2, II-i-3, II-i-4 and II-2. Ginsenosidase type II-i-2 enzymes convert ginsenosides Rb2, C-O and C-Y to ginsenosides Rd, F2 and C-K as final products without further hydrolysis, respectively, through the hydrolysis of the outer arabinopyranose linked to C-20 with the hydrolysis pattern of A-2 (Rb2->C-O->C-Y) [Shin 2016]

Protein in Rhizobium sp.: studied in [Shin 2016]
Natural substrates and products in Rhizobium sp.: ginsenoside C-K + H2O -> protopanaxadiol + D-glucose [Shin 2016]
Substrates and products in Rhizobium sp.: hydrolysis of the C-20 inner Glc [Shin 2016]
Function in Rhizobium sp.: physiological function (ginsenosidase type II enzymes hydrolyze the sugars linked to C-20 in the PPD- and PPT-type ginsenosides, respectively. Type II enzymes are divided into types II-i-1, II-i-2, II-i-3, II-i-4 and II-ii. Ginsenosides Rd, F2, C-K, Re, Rg1, F1 and notoginsenoside R1 are converted to Rg3, Rh2, APPD, Rg2, Rh1, APPT and notoginsenoside R2 without further hydrolysis, respectively, by ginsenosidase type II-ii enzymes through the hydrolysis of the inner glucose at C-20 but not the sugar residues linked to C-3 and C-6 in the PPD- and PPT-type ginsenosides, respectively. Ginsenosidase type II-ii enzymes also hydrolyze the outer sugar, including glucose, arabinopyranose or arabinofuranose linked to C-20 in the PPD-type ginsenosides) [Shin 2016]
Names used in Rhizobium sp.: ginsenosidase type II [Shin 2016]; ginsenosidase type II-ii [Shin 2016]

Protein in Pseudothermotoga thermarum DSM 5069T: studied in [Shin 2016]
Natural substrates and products in Pseudothermotoga thermarum DSM 5069T: ginsenoside Rb1 + H2O -> ginsenoside Rd + D-glucose [Shin 2016]; ginsenosidase type II enzymes hydrolyze the sugars linked to C-20 in the PPD- and PPT-type ginsenosides, respectively. Type II enzymes are divided into types II-i-1, II-i-2, II-i-3, II-i-4 and II-2. Ginsenosidase type II-i-1 enzymes convert ginsenosides Rb1, G17 and G75 to ginsenosides Rd, F2 and CK as final products, respectively, by hydrolyzing only the outer glucose linked to C-20 but not the inner glucose linked to C-20 with the hydrolysis pattern of A-1. Ginsenosidase type II-i-1 catalyze hydrolysis of C-20 outer Glc (hydrolysis pattern A-1) [Shin 2016]

References:
[Shin 2016] Shin, K.; Oh, D. Classification of glycosidases that hydrolyze the specific positions and types of sugar moieties in ginsenosides (2016), Crit. Rev. Biotechnol., 36, 1036-1049 .